Pathway: CMP-3-deoxy-D-manno-octulosonate biosynthesis
Organism: Syntrophobacter fumaroxidans (strain DSM 10017 / MPOB)

Class: Nucleotide-sugar biosynthesis

Sub-pathway: CMP-3-deoxy-D-manno-octulosonate from 3-deoxy-D-manno-octulosonate and CTP
Step 1 of 1: 3-deoxy-manno-octulosonate cytidylyltransferase, gene kdsB (Sfum_0010), UniProt A0LE62, EC 2.7.7.38
  3-deoxy-alpha-D-manno-oct-2-ulosonate + CTP = CMP-3-deoxy-beta-D-manno-octulosonate + diphosphate [RHEA:23448]
  Location: Cytoplasm
  Evidence for the pathway: by sequence model
